Organism: Homo sapiens
Location: Cytoplasm
General function: Involved in GTP binding
Specific function: Atypical Ras-like protein that acts as a potent regulator of NF-kappa-B activity by preventing the degradation of NF-kappa-B inhibitor beta (NFKBIB) by most signals, explaining why NFKBIB is more resistant to degradation. May act by blocking phosphorylation of NFKBIB and mediating cytoplasmic retention of p65/RELA NF-kappa-B subunit. It is unclear whether it acts as a GTPase. Both GTP- and GDP-bound forms block phosphorylation of NFKBIB
Domains: Ras (PF00071)

## Associated metabolites
Guanosine triphosphate

## Gene Ontology
Function: gtp binding; purine nucleotide binding; guanyl nucleotide binding; guanyl ribonucleotide binding; nucleotide binding; binding
Process: signal transduction; small gtpase mediated signal transduction; intracellular signal transduction; biological regulation; regulation of biological process; regulation of cellular process

## References
PMID 14702039, PMID 15489334, PMID 10657303, PMID 12672800, PMID 15024091

Protein: NF-kappa-B inhibitor-interacting Ras-like protein 1 (gene NKIRAS1, UniProt Q9NYS0, HMDBP08473, locus 3p24.2); also called I-kappa-B-interacting Ras-like protein 1, Kappa B-Ras protein 1, KappaB-Ras1